Glycerophospholipid metabolism in Lactococcus lactis subsp. cremoris (strain MG1363)

Class: Membrane lipid metabolism

Member: Glycerol-3-phosphate dehydrogenase [NAD(P)+], gene gpsA (llmg_1114), UniProt A2RK98, EC 1.1.1.94
  dihydroxyacetone phosphate + NADH + H(+) => sn-glycerol 3-phosphate + NAD(+) [RHEA:11092]
  dihydroxyacetone phosphate + NADPH + H(+) => sn-glycerol 3-phosphate + NADP(+) [RHEA:11096]
  Location: Cytoplasm
  Evidence for the pathway: by sequence model
